PIN1: pathway-derived functional interactions
Reactome functional interaction network. Organism: Homo sapiens.

PIN1 acts on [activation] BRAF, CDK4, MAX, MTOR, MYC, RAF1, SFN, TP73, YWHAB, YWHAE, YWHAG, YWHAH, YWHAQ, YWHAZ.
PIN1 acts on [catalysis, same complex, shared input] NCF1, NCF2, NCF4.
PIN1 is acted on by [catalysis] PRKCA, PRKCB, PRKCD, PRKCZ.
PIN1 is functionally linked, without direction, to [same complex, same reaction] PPP2CA.
PIN1 is functionally linked, without direction, to [same complex, shared input] PIP4K2A, PIP4K2B, TP53, TP53INP1.
PIN1 is functionally linked, without direction, to [same complex] AXIN1, GSK3B, HIPK2, MYT1, PPP2R5A.
PIN1 is functionally linked, without direction, to [same reaction] MAPK3, PPP2R1A, PPP2R2B.
PIN1 is inhibited by (-) [inhibition, same complex, shared input] IRF3.
PIN1 is inhibited by (-) [inhibition] ISG15.